usnic acid
Rattus norvegicus, Comparative Toxicogenomics Database, MeSH C073339

Usnic acid results in increased expression of protein:
- Orai1, Stim1 (PMID 25870318)

Interactions in context:
- usnic acid inhibits the reaction [Indomethacin results in increased activity of CAT protein] (PMID 16169175)
- usnic acid inhibits the reaction [Indomethacin results in increased activity of MPO protein] (PMID 16169175)
- usnic acid inhibits the reaction [Indomethacin results in increased activity of NOS2 protein] (PMID 16169175)

Effects on cell and tissue processes:
- alpha-naphthoflavone promotes the reaction [usnic acid results in decreased ATP biosynthetic process], in Hepatocytes, Cells, Cultured (PMID 23686521)
- Ketoconazole promotes the reaction [usnic acid results in decreased ATP biosynthetic process], in Hepatocytes, Cells, Cultured (PMID 23686521)
- Proadifen promotes the reaction [usnic acid results in decreased ATP biosynthetic process], in Hepatocytes, Cells, Cultured (PMID 23686521)
- usnic acid results in decreased ATP biosynthetic process, in Hepatocytes, Cells, Cultured (PMID 23686521)
- alpha-naphthoflavone promotes the reaction [usnic acid results in decreased cellular respiration], in Hepatocytes, Cells, Cultured (PMID 23686521)
- Ketoconazole promotes the reaction [usnic acid results in decreased cellular respiration], in Hepatocytes, Cells, Cultured (PMID 23686521)
- Proadifen promotes the reaction [usnic acid results in decreased cellular respiration], in Hepatocytes, Cells, Cultured (PMID 23686521)
- usnic acid results in decreased cellular respiration, in Hepatocytes, Cells, Cultured (PMID 23686521)
- [Plant Extracts affects metabolic process] which results in increased abundance of usnic acid, in Serum (PMID 34089294)
- alpha-naphthoflavone promotes the reaction [usnic acid results in increased necrotic cell death], in Hepatocytes, Cells, Cultured (PMID 23686521)
- Ketoconazole promotes the reaction [usnic acid results in increased necrotic cell death], in Hepatocytes, Cells, Cultured (PMID 23686521)
- Proadifen promotes the reaction [usnic acid results in increased necrotic cell death], in Hepatocytes, Cells, Cultured (PMID 23686521)
- usnic acid results in increased necrotic cell death, in Hepatocytes, Cells, Cultured (PMID 23686521)
